Model for ABeta-induced neurotoxicity and glial response in AD
Molecular and cellular mechanisms underlying the pathogenesis of Alzheimer’s disease. Tiantian Guo, et al. Mol Neurodegener. 2020;15:40. PMC7364557, Fig. 1

A model for Aβ-induced neurotoxicity and glial response in AD. a APP processing and Aβ generation. Aβ is generated by APP cleavage in acidified compartments such as late endosomes, and subsequently released from neurons. Extracellular Aβ sequentially assemble into Aβ oligomer aggregates (oAβ), fibrils, and ultimately amyloid plaques. b Aβ-mediated neuronal dysfunction. oAβ can disrupt synaptic function through LTP impairment and LTD enhancement. A variety of potential neuronal Aβ receptors such as EphA4, PrPc, EphB2, NMDAR, and LiLRB2 have been shown to bind Aβ and transduce synaptotoxicity. SORLA can inhibit EphA4-mediated synaptic and cognitive dysfunction with oAβ exposure. Fyn kinase is an important regulator for NMDAR-mediated oAβ neurotoxicity. oAβ also can alter mitochondria function to induce caspase-3 activation, ATP reduction and ROS upregulation, thereby aggravating synaptic dysfunction. c Effects of Aβ on microglia. oAβ may activate microglia through binding to the putative Aβ receptors such as TREM2, LRP1, RAGE, TLR4 and CD36. Specifically, the binding of Aβ to TREM2 activates SYK pathway through DAP12, an adaptor protein for TREM2, and leads to the degradation of Aβ. d Aβ-dependent microglia/astrocyte interactions, and Aβ-mediated astrocyte dysfunction. APOE released from the astrocytes binds Aβ, which enhances Aβ/APOE interactions with LRP1. Activated microglia release proinflammatory such as TNF-α, IL-1β, IL-6 and IL-8, which can activate astrocytes. In addition, oAβ can potentially activate astrocytes directly through α7-nAchR, CaSR, CD36, CD47 and AQP4. Activated astrocytes may damage neurons through extracellular glutamate dyshomeostasis/excitotoxicity, TNF-α, IL-1β and IL-6

Text mining of the figure suggests these Homo sapiens genes: LRP1, APOE, CD47, CASR, SYK, TREM2, CD36, AQP4, EPHA4, EPHB2, FYN, TLR4, LILRB2, APP
